UDP-glucose:(glucosyl)LPS alpha-1,2-glucosyltransferase
KEGG ortholog K00713
Symbol: waaD
EC: 2.4.1.-

## Pathways
Lipopolysaccharide biosynthesis (map00540)

## Functional classification
KEGG Orthology (KO) > Brite Hierarchies > Protein families: metabolism > Glycosyltransferases
KEGG Orthology (KO) > Brite Hierarchies > Protein families: metabolism > Lipopolysaccharide biosynthesis proteins
Enzymes > 2. Transferases > 2.4  Glycosyltransferases > 2.4.1  Hexosyltransferases > 2.4.1.-
Glycosyltransferases > Polysaccharide > Bacterial polysaccharide
Lipopolysaccharide biosynthesis proteins > Core region
